6-methylcristazarin, cristazarin biosynthetic gene cluster from Cladonia metacorallifera KoLRI002260 (MIBiG BGC0002513)

Organism: Cladonia metacorallifera KoLRI002260 (NCBI taxon 1400770)
Biosynthetic class: PKS
Locus: KI911112.1, positions 100436-126827. Evidence linking the locus to the compound: Gene expression correlated with compound production
Annotation: completeness unknown, quality questionable, entry retired (Missing gene annotations).

Compounds
- 6-methylcristazarin: C14H14O6, 278.0790 Da; class Naphthalene polyketide; SMILES CCC1=C(C2=C(C(=C1O)O)C(=O)C(=C(C2=O)C)OC)O; structure evidence: NMR [doi:10.3390/jof7080601]; database ids npatlas:NPA010254
- cristazarin: class Naphthalene polyketide; SMILES CCC1=C(C2=C(C(=C1O)O)C(=O)C(=CC2=O)OC)O; structure evidence: NMR [doi:10.3390/jof7080601]; database ids npatlas:NPA019172

Awaiting publication

References: doi:10.3390/jof7080601